# ENO2
Organism: Homo sapiens

Complexes listed under this subunit:
1. ENO2 x2 [PDB; PDB:5idz, PDB:3ujr, PDB:3uje, PDB:7mbh, PDB:5eu9, PDB:1te6, PDB:4za0, PDB:2akz]